Larocque2014 - Clostridium metabolic network reconstruction (BioModels MODEL1407050000): Transport of unknown mechanism
Organism: Clostridioides difficile 630
35 reactions.

1. (R)-mevalonate transport
   (R)-mevalonate [extracellular] ⇌ (R)-mevalonate [cytosol]

2. D-xylose import
   D-xylose [extracellular] → D-xylose [cytosol]

3. Isobutyric acid transport
   isobutyric acid [cytosol] → isobutyric acid [extracellular]

4. Ferrous iron transport
   Fe2+ [extracellular] → Fe2+ [cytosol]

5. Isovalerate transport
   Isovalerate [cytosol] → Isovalerate [extracellular]

6. (4S)-4,5-dihydroxypentan-2,3-dione transporter
   (4S)-4,5-dihydroxypentan-2,3-dione [cytosol] → (4S)-4,5-dihydroxypentan-2,3-dione [extracellular]

7. 1,3-propanediol transport
   1,3-propanediol [cytosol] → 1,3-propanediol [extracellular]

8. H+ Transport
   H+ [extracellular] ⇌ H+ [cytosol]

9. 2,3-dihydroxybenzoate Transporter
   2,3-dihydroxybenzoate [cytosol] → 2,3-dihydroxybenzoate [extracellular]

10. Hydroxylamine transporter
   Hydroxylamine [extracellular] → Hydroxylamine [cytosol]

11. Esculin transport
   esculin [extracellular] → esculin [cytosol]

12. 2,3-diaminopropanoate transporter
   2,3-diaminopropanoate [extracellular] → 2,3-diaminopropanoate [cytosol]

13. Pyridoxine Transport
   pyridoxine [extracellular] ⇌ pyridoxine [cytosol]

14. Esculetin transport
   esculetin [cytosol] → esculetin [extracellular]

15. (2-aminoethyl)phosphonate transporter
   (2-aminoethyl)phosphonate [extracellular] → (2-aminoethyl)phosphonate [cytosol]

16. Biotin transport
   biotin [extracellular] → biotin [cytosol]

17. (R)-pantothenate transport
   (R)-pantothenate [extracellular] ⇌ (R)-pantothenate [cytosol]

18. CDP-glycerol:poly(glycerophosphate) glycerophosphotransferase
   CDP-glycerol [extracellular] → CDP-glycerol [cytosol]

19. isobutanol transport
   isobutanol [cytosol] → isobutanol [extracellular]

20. cobalt transporter
   Co2+ [extracellular] → Co2+ [cytosol]

21. glycerol transport
   glycerol [extracellular] ⇌ glycerol [cytosol]

22. 2-Methylbutyric acid transport
   2-Methylbutyric acid [cytosol] → 2-Methylbutyric acid [extracellular]

23. Acetamide transport
   Acetamide [cytosol] → Acetamide [extracellular]

24. nicotinate transporter
   nicotinate [extracellular] → nicotinate [cytosol]

25. ethanolamine transporter
   ethanolamine [extracellular] → ethanolamine [cytosol]

26. 5-aminopentanoate transport
   5-aminopentanoate [cytosol] → 5-aminopentanoate [extracellular]

27. dethiobiotin transport
   dethiobiotin [extracellular] → dethiobiotin [cytosol]

28. thiamin transport
   thiamin [extracellular] ⇌ thiamin [cytosol]

29. p-Aminobenzoic acid transport
   4-aminobenzoate [extracellular] → 4-aminobenzoate [cytosol]

30. 4-methylphenol
   4-methylphenol [cytosol] → 4-methylphenol [extracellular]

31. phosphate passive transporter
   phosphate [extracellular] ⇌ phosphate [cytosol]

32. Isocaproate transport
   Isocaproate [cytosol] → Isocaproate [extracellular]

33. ammonia transport
   ammonia [extracellular] ⇌ ammonia [cytosol]

34. nicotinamide transport
   nicotinamide [extracellular] → nicotinamide [cytosol]

35. trimethylamine transport
   trimethylamine [extracellular] ⇌ trimethylamine [cytosol]